RHEA:66996: 2-methylpentanoate + ATP + CoA = 2-methylpentanoyl-CoA + AMP + diphosphate

Left side:
- 2-methylpentanoate [2-methylvalerate]: CHEBI:167611; formula C6H11O2, charge -1; SMILES CCCC(C)C(=O)[O-]
- ATP [ATP(4−)]: CHEBI:30616; formula C10H12N5O13P3, charge -4; SMILES Nc1ncnc2c1ncn2[C@@H]1O[C@H](COP(=O)([O-])OP(=O)([O-])OP(=O)([O-])[O-])[C@@H](O)[C@H]1O
- CoA [coenzyme A(4−)]: CHEBI:57287; formula C21H32N7O16P3S, charge -4; SMILES CC(C)(COP(=O)([O-])OP(=O)([O-])OC[C@H]1O[C@@H](n2cnc3c(N)ncnc32)[C@H](O)[C@@H]1OP(=O)([O-])[O-])[C@@H](O)C(=O)NCCC(=O)NCCS
Right side:
- 2-methylpentanoyl-CoA [2-methylpentanoyl-CoA(4−)]: CHEBI:167615; formula C27H42N7O17P3S, charge -4; SMILES CCCC(C)C(=O)SCCNC(=O)CCNC(=O)[C@H](O)C(C)(C)COP(=O)([O-])OP(=O)([O-])OC[C@H]1O[C@@H](n2cnc3c(N)ncnc32)[C@H](O)[C@@H]1OP(=O)([O-])[O-]
- AMP [adenosine 5'-monophosphate(2−)]: CHEBI:456215; formula C10H12N5O7P, charge -2; SMILES Nc1ncnc2c1ncn2[C@@H]1O[C@H](COP(=O)([O-])[O-])[C@@H](O)[C@H]1O
- diphosphate [diphosphate(3−)]: CHEBI:33019; formula HO7P2, charge -3; SMILES O=P([O-])([O-])OP(=O)([O-])O
Reaction SMILES (left to right): CCCC(C)C(=O)[O-].NC1=NC=NC2=C1N=CN2[C@@H]1O[C@H](COP(=O)([O-])OP(=O)([O-])OP(=O)([O-])[O-])[C@@H](O)[C@H]1O.CC(C)(COP(=O)([O-])OP(=O)([O-])OC[C@H]1O[C@@H](N2C=NC3=C2N=CN=C3N)[C@H](O)[C@@H]1OP(=O)([O-])[O-])[C@@H](O)C(=O)NCCC(=O)NCCS>>CCCC(C)C(=O)SCCNC(=O)CCNC(=O)[C@H](O)C(C)(C)COP(=O)([O-])OP(=O)([O-])OC[C@H]1O[C@@H](N2C=NC3=C2N=CN=C3N)[C@H](O)[C@@H]1OP(=O)([O-])[O-].NC1=NC=NC2=C1N=CN2[C@@H]1O[C@H](COP(=O)([O-])[O-])[C@@H](O)[C@H]1O.O=P([O-])([O-])OP(=O)([O-])O
Status: approved, chemically balanced.
Gene Ontology function: GO:0031955 short-chain fatty acid-CoA ligase activity
Specific form of: a short-chain fatty acid + ATP + CoA = a short-chain fatty acyl-CoA + AMP + diphosphate (RHEA:52860)

Enzymes curated in Swiss-Prot (1 proteins, 1 organisms):
- Humulus lupulus (European hop): CCL3, Acetate--CoA ligase CCL3 (M4IS88; physiological direction left-to-right; experimental; PMID:23300257)

Literature: PMID:23300257
